MNXR111862: 4-hydroxy-5-phenyltetrahydro-1,3-oxazin-2-one:NAD+ oxidoreductase

Reaction: NADH + H(+) + 5-Phenyl-1,3-oxazinane-2,4-dione = 4-Hydroxy-5-phenyltetrahydro-1,3-oxazin-2-one + NAD(+)
Mass and charge balanced.
Compounds:
- NADH (MNXM10; chebi:57945), C21H27N7O14P2, charge -2, SMILES NC(=O)C1=CN([C@@H]2O[C@H](COP(=O)([O-])OP(=O)([O-])OC[C@H]3O[C@@H](N4C=NC5=C4N=CN=C5N)[C@H](O)[C@@H]3O)[C@@H](O)[C@H]2O)C=CC1
- H(+) (MNXM1; mnx:PROTON), H, charge 1, SMILES [H+]
- 5-Phenyl-1,3-oxazinane-2,4-dione (MNXM6125; chebi:80594), C10H9NO3, charge 0, SMILES O=C1NC(=O)C(C2=CC=CC=C2)CO1
- 4-Hydroxy-5-phenyltetrahydro-1,3-oxazin-2-one (MNXM6882; chebi:80593), C10H11NO3, charge 0, SMILES O=C1NC(O)C(C2=CC=CC=C2)CO1
- NAD(+) (MNXM8; chebi:57540), C21H26N7O14P2, charge -1, SMILES NC(=O)C1=CC=C[N+]([C@@H]2O[C@H](COP(=O)([O-])OP(=O)([O-])OC[C@H]3O[C@@H](N4C=NC5=C4N=CN=C5N)[C@H](O)[C@@H]3O)[C@@H](O)[C@H]2O)=C1
EC numbers: 1.1.1.1 (alcohol dehydrogenase)

The same reaction in each source database:
- KEGG R08310 (4-hydroxy-5-phenyltetrahydro-1,3-oxazin-2-one:NAD+ oxidoreductase): 4-Hydroxy-5-phenyltetrahydro-1,3-oxazin-2-one + NAD+ <=> 5-Phenyl-1,3-oxazinane-2,4-dione + NADH + H+
- ModelSEED rxn11838 (4-hydroxy-5-phenyltetrahydro-1,3-oxazin-2-one:NAD+ oxidoreductase; R08310): NAD + 4-Hydroxy-5-phenyltetrahydro-1,3-oxazin-2-one = NADH + H+ + 5-Phenyl-1,3-oxazinane-2,4-dione
